SBML model, repository matthiaskoenig/sbmlutils: isopotential.ode

XPP model
This model was converted from XPP ode format to SBML using sbmlutils-0.1.5a6.
# successor of model-fk-sk-na_7-1.ode, with changes: # * new fast K model with 2 tauh # * new slow K model with p=4 # # conductances in nS # currents in pA # Voltages in mV # time in ms # capacitances in pF
#dV/dt=-1/c*(gKs*mKs^4*(V-EK) + gKf*mKf^4*(fh*hKf+(1-fh)*hKf2)*(V-EK) + gNa*mNa^3*hNa*(V-ENa) + gleak*(V-Eleak)-I)
dV/dt=-1/c*(Iks+Ikf+Ina+Inap+gleak*(V-Eleak)-I)
#slow K # orig = 5.1 par gKs=50 par EK=-80 minfKs(V) = 1/(1+exp((V+12.85)/(-19.91))) mtauKs(V) = 2.03 + 1.96 /(1+exp((V-29.83)/3.32)) dmKs/dt=(minfKs(V)-mKs)/mtauKs(V) Iks=gKs*mKs^4*(V-EK) aux Iks=Iks
#fast K with 2 inactivation time constants dmKf/dt=(minfKf(V)-mKf)/mtauKf(V) dhKf/dt=(hinfK(V)-hKf)/htauK(V) dhKf2/dt=(hinfK2(V)-hKf)/116 Ikf=gKf*mKf^4*(fh*hKf + (1-fh)*hKf2)*(V-EK) par gKf=24.1 par fh=.95 minfKf(V) = 1/(1+exp((V+17.55)/(-7.27))) mtauKf(V) = 1.94+2.66/(1+exp((V-8.12)/7.96)) hinfK(V) = 1/(1+exp((V+45)/6)) htauK(V) = 1.79+515.8/(1+exp((V+147.4)/(28.66))) # mistake; should be hinfK == hinfK2 hinfK2(V) = 1/(1+exp((V+44.2)/1.5)) aux Ikf=Ikf
#na # from O'Dowd and Aldrich (1988) dmNa/dt=(minfNa(V)-mNa)/mtauNa(V) dhNa/dt=(hinfNa(V)-hNa)/htauNa(V) Ina=gNa*mNa^3*hNa*(V-ENa) par ENa=45 # gNa reported as 500 pS/pF, multiply with C=20 pF par gNa=100 minfNa(V) = 1/(1+exp((V+29.13)/(-8.922))) mtauNa(V) = 3.861-3.434/(1+exp((V+51.35)/(-5.98))) hinfNa(V) = 1/(1+exp((V+40)/6.048)) htauNa(V) = 2.834-2.371/(1+exp((V+21.9)/(-2.641))) aux Ina=Ina
# NaP from DmNav10 of WHL oocyte #1 dmNaP/dt=(minfNaP(V)-mNaP)/mtauNaP(V) Inap=gNaP*mNaP*(V-ENa) par gNaP=.8 minfNap(V) = 1/(1+exp((V+48.77)/(-3.68))) mtauNap(V) = 1 aux Inap=Inap
global 1 t {I=Ihold} global 1 t-10 {I=Ipulse} global 1 t-510 {I=Ihold}
# initial conditions for settled at I=-12 # easiest way is to get this is to save "info" from File menu init V=-54.56137733296305, MKS=0.1095841015345856, MKF=0.006114411948700807, HKF=0.831116786237579, HKF2=6.331878827270821, MNA=0.05466001581199555, HNA=0.9174076713170543, MNAP=0.1716833324516358
@ total=530,bounds=10000000000,meth=euler,dt=.001, nout=100, maxstor=10000000
par I=0 c=4 Ipulse=0 Ihold=-12 par gleak=6.8 eleak=-55 done
This file has been produced by sbmlutils.
Copyright © 2017 Matthias Koenig
Redistribution and use of any part of this model, with or without modification, are permitted provided that the following conditions are met:
Redistributions of this SBML file must retain the above copyright notice, this list of conditions and the following disclaimer.
Redistributions in a different form must reproduce the above copyright notice, this list of conditions and the following disclaimer in the documentation and/or other materials provided with the distribution.


Rules and equations
- d(V)/dt = (-1) / c * (Iks + Ikf + Ina + Inap + gleak * (V - Eleak) - I)
- d(mKs)/dt = (minfKs(V) - mKs) / mtauKs(V)
- d(mKf)/dt = (minfKf(V) - mKf) / mtauKf(V)
- d(hKf)/dt = (hinfK(V) - hKf) / htauK(V)
- d(hKf2)/dt = (hinfK2(V) - hKf) / 116
- d(mNa)/dt = (minfNa(V) - mNa) / mtauNa(V)
- d(hNa)/dt = (hinfNa(V) - hNa) / htauNa(V)
- d(mNaP)/dt = (minfNaP(V) - mNaP) / mtauNaP(V)
- (variable not named in the file) = 1 / (1 + exp((V + 12.85) / (-19.91)))
- (variable not named in the file) = 2.03 + 1.96 / (1 + exp((V - 29.83) / 3.32))
- Iks = gKs * mKs^4 * (V - EK)
- Ikf = gKf * mKf^4 * (fh * hKf + (1 - fh) * hKf2) * (V - EK)
- (variable not named in the file) = 1 / (1 + exp((V + 17.55) / (-7.27)))
- (variable not named in the file) = 1.94 + 2.66 / (1 + exp((V - 8.12) / 7.96))
- (variable not named in the file) = 1 / (1 + exp((V + 45) / 6))
- (variable not named in the file) = 1.79 + 515.8 / (1 + exp((V + 147.4) / 28.66))
- (variable not named in the file) = 1 / (1 + exp((V + 44.2) / 1.5))
- Ina = gNa * mNa^3 * hNa * (V - ENa)
- (variable not named in the file) = 1 / (1 + exp((V + 29.13) / (-8.922)))
- (variable not named in the file) = 3.861 - 3.434 / (1 + exp((V + 51.35) / (-5.98)))
- (variable not named in the file) = 1 / (1 + exp((V + 40) / 6.048))
- (variable not named in the file) = 2.834 - 2.371 / (1 + exp((V + 21.9) / (-2.641)))
- Inap = gNaP * mNaP * (V - ENa)
- (variable not named in the file) = 1 / (1 + exp((V + 48.77) / (-3.68)))
- (variable not named in the file) = 1

Functions
- max(x, y) = {x if x > y; otherwise y}
- min(x, y) = {x if x < y; otherwise y}
- heav(x) = {0 if x < 0; 0.5 if x = 0; 1 if x > 0}

Parameters
gKs = 50; EK = -80; gKf = 24.1; fh = 0.95; ENa = 45; gNa = 100; gNaP = 0.8; V = -54.5614; MKS = 0.109584; MKF = 0.00611441; HKF = 0.831117; HKF2 = 6.33188
MNA = 0.05466; HNA = 0.917408; MNAP = 0.171683; I = 0; c = 4; Ipulse = 0; Ihold = -12; gleak = 6.8; eleak = -55; mKs; mKf; hKf
hKf2; mNa; hNa; mNaP